Key triggers, intracellular execution pathways, and functional cargo of neutrophil extracellular traps (NETs)
Neutrophil Extracellular Traps in Exocrine Pancreatic Disease: A Comprehensive Review of Pathogenesis, Severity Stratification, and Therapeutic Targeting. Vesna Vulovic, et al. Cells. 2026 Mar;15(5). PMC12984859, F1

Key triggers, intracellular execution pathways, and functional cargo of neutrophil extracellular traps (NETs). Diverse stimuli, including experimental agonists (PMA), microbial pathogens (bacteria and fungi), and pathogen-associated molecular patterns (LPS), can initiate NET formation. In the canonical pathway, Ca2+-dependent signaling and protein kinase C (PKC) activation promote NADPH oxidase (NOX2)-driven reactive oxygen species (ROS) generation, facilitating mobilization of granular enzymes (e.g., neutrophil elastase, myeloperoxidase) and PAD4-mediated histone citrullination, which together drive chromatin decondensation. Subsequent membrane permeabilization, including gasdermin D-associated pore formation, enables extracellular release of decondensed chromatin decorated with antimicrobial and immunomodulatory proteins. The released NET scaffold can mediate pathogen trapping and containment while also exerting context-dependent tissue and tumor-related effects through cargo components such as histones, proteases (e.g., neutrophil elastase, cathepsins), MPO, chemokines/cytokines, and immune-regulatory signals (e.g., PD-L1), thereby linking innate defense with inflammation, vascular injury, extracellular matrix remodeling, angiogenic signaling, and immunosuppression
